DRC7 (Homo sapiens): relations recorded in Comparative Toxicogenomics Database

DRC7 is affected by (+)-catechin [PMID 24763279]; 1-chloro-2,4-dinitrobenzene; S-(1,2-dichlorovinyl)-L-cysteine [PMID 35811015]; amiodarone [PMID 19774075]; aristolochic acid A [PMID 33212167]; benzo[a]pyrene [PMID 21871943, 27901495]; birabresib [PMID 35486664]; silicon dioxide [PMID 25895662]; urethane [PMID 28818685]; valproic acid [PMID 29154799].